Organism: Homo sapiens
Source: miRTarBase
Content: experimentally tested microRNA to target interactions; genes are those of the organism named

Weak evidence from HITS-CLIP, PMID 19536157 (2):
APP, MAPKAPK5

Weak evidence from HITS-CLIP, PMID 23313552 (5):
GATAD1, SEPHS1, SCNM1, RBMS2, RPL14

Weak evidence from HITS-CLIP, PMID 23824327 (3):
CLCN3, XRCC3, ZBTB7A

Weak evidence from PAR-CLIP, PMID 20371350 (7):
AK4, ARL5B, INO80D, PTPN14, RIPK4, ZMYND11, ZNF791

Weak evidence from PAR-CLIP, PMID 21572407 (3):
- APIP (APAF1 interacting protein)
- CDON (cell adhesion associated, oncogene regulated)
- LAMC1 (laminin subunit gamma 1)

Weak evidence from PAR-CLIP, PMID 22012620 (4):
CADM1 P2RY1 PLEKHA8 ZNF148

Weak evidence from PAR-CLIP, PMID 22100165 (5):
NDUFV3, THSD4, ZNF91, SERINC5, LIMD1

Weak evidence from PAR-CLIP, PMID 22291592 (1):
- KPNB1 (karyopherin subunit beta 1)

Weak evidence from PAR-CLIP, PMID 23446348 (3):
CEP19, CERS2, NPM1

Weak evidence from PAR-CLIP, PMID 23592263 (16):
HAVCR1, PTPRF, CTC1, SLC30A7, TAF13, LRRC45, GXYLT1, UCK2, GABARAP, CACNA2D2, RBM28, PEBP1, MZT1, KIF2C, EFNA1, CYP1B1

Weak evidence from PAR-CLIP, PMID 24398324 (4):
CDC42SE1 LITAF PTCH2 SDR42E1

Weak evidence from PAR-CLIP, PMID 26701625 (6):
PTPN18, PABPN1, CENPO, ANKRD23, CTXN1, BCL2L2-PABPN1

Weak evidence from PAR-CLIP, PMID 27292025 (2):
RBFOX2, RETSAT

microRNA: hsa-miR-4484
